Category: Placental syncytiotrophoblast
Organism: Homo sapiens
Source: UniProt tissue, tissue

Members (2):
- ERVW-1, PLAC4